Category: MFS;SLC;SLC29
Organism: Homo sapiens
Source: Almen2009, classes

Members (2):
1. SLC29A2, SLC29A4